Organism: Saccharomyces cerevisiae S288C
Source: Gene Ontology annotations (SGD)

Targets (8):
- CIN8 (S000000787), kinesin motor protein CIN8: target of DNA-binding transcription factor activity, direct assay, PMID 16912276; target of DNA-binding transcription factor activity, mutant phenotype, PMID 16912276
- FKH1 (S000001393), forkhead family transcription factor FKH1: target of DNA-binding transcription factor activity, mutant phenotype, PMID 16912276
- DSN1 (S000001449), MIND complex subunit DSN1: target of DNA-binding transcription factor activity, mutant phenotype, PMID 16912276
- SPC34 (S000001745), Spc34p: target of DNA-binding transcription factor activity, mutant phenotype, PMID 16912276
- YHP1 (S000002859), Yhp1p: target of DNA-binding transcription factor activity, mutant phenotype, PMID 16912276
- FKH2 (S000005012), forkhead family transcription factor FKH2: target of DNA-binding transcription factor activity, mutant phenotype, PMID 16912276
- WHI5 (S000005609), transcriptional repressor WHI5: target of DNA-binding transcription factor activity, mutant phenotype, PMID 16912276
- NDD1 (S000005899), Ndd1p: target of DNA-binding transcription factor activity, mutant phenotype, PMID 16912276

Regulon: HCM1 regulon
Regulator gene: S000000661, Hcm1p
